Complex: Heterotrimeric G protein complex (GNAS-L, GNB4, GNG2)
Species: Homo sapiens
Database: CORUM
Description: GNAS is alternatively spliced, the variant in this complex is GNAS-L.
Synonyms: GNAS-L-GNB4-GNG2 complex; G protein alpha-beta-gamma trimer; G-protein alpha(s)-L-beta4-gamma2 complex
Functions: heterotrimeric G-protein complex; signal transduction; regulation of G protein-coupled receptor signaling pathway
Cell line: Sf9 cells
Purification: coimmunoprecipitation
Reference: PMID 25733868

Subunits (3):
- GNG2 (G protein subunit gamma 2): Guanine nucleotide-binding protein G(I)/G(S)/G(O) subunit gamma-2
- GNAS (GNAS complex locus): Guanine nucleotide-binding protein G(s) subunit alpha isoforms short
- GNB4 (G protein subunit beta 4): Guanine nucleotide-binding protein subunit beta-4
